Pathway figure: MAPK pathway
Paper: Serrated colorectal cancer: Molecular classification, prognosis, and response to chemotherapy. Oscar Murcia, et al. World J Gastroenterol. 2016 Apr 7;22(13):3516-3530. PMC4814638, Figure 4
Candidate Homo sapiens genes, from OCR of the figure and alias matching: KRAS, EGF, MAP2K1, HRAS, MAP2K2, MAPK1, MAPK3, NRAS, RAF1

Caption: MAPK pathway. This simplified diagram of the MAPK pathway shows the RAS/Raf-1/MEK/ERK pathway. RAS mutations are found in 36% of serrated polyps, and Raf-1 mutations are found in 9%-11%. These mutations promote gene transcription and cellular growth that results in cellular adhesion, invasion, metastasis, and angiogenesis.
